Caption: Under conditions that increase lipid peroxidation, polyol pathway, and Maillard reaction, such as exposure to alcohol and/or high n-6 fat diets or high fructose drinks, different AGEs are produced. Ethanol and its reactive metabolites generated by CYP2E1 are also likely involved in the AGE synthesis pathways to produce the final acetaldehyde and AGE (AA-AGE) adducts. The formation of AA-AGE adducts can be observed after chronic alcohol exposure. These AA-AGE adducts exhibit similar properties (e.g., brown color and polymerization) as the AGE adducts cross-link with sugar molecules, and they are different from MAA adducts formed by AA and MDA interactions. However, treatment with an antioxidant can halt AA-AGE adduct formation, supporting the idea that AA-AGE adducts can be generated from a Schiff base product similar to AA adducts and AGEs.
Paper: Advanced glycation end products (AGEs) and other adducts in aging-related diseases and alcohol-mediated tissue injury. Wiramon Rungratanawanich, et al. Exp Mol Med. 2021 Feb;53(2):168-188. PMC8080618, F1
Pathway figure: Biological connections in AGE–alcohol–adduct formations
